One subsystem of Sco-GEM, a genome-scale metabolic model of Streptomyces coelicolor A3(2): 1 reaction and 1 gene.
The model file names no subsystems; reactions are grouped by the subsystem or pathway that their identifiers have in BiGG, VMH, KEGG or MetaCyc, so a group may be only a fragment of its pathway.

reaction | equation | compartment | EC | gene rule | PMID
4-carboxybenzyl alcohol dehydrogenase | 4-carboxybenzylalcohol + Nicotinamide adenine dinucleotide ⇌ 4-carboxybenzaldehyde + H+ + Nicotinamide adenine dinucleotide - reduced | cytoplasm | - | G_SCO2477 | -

Subsystem: 4-toluenecarboxylate degradation